Organism: Salmonella enteritidis PT4 (strain P125109)

Sub-pathway: pyridoxine 5'-phosphate from D-erythrose 4-phosphate
Step 1 of 5: D-erythrose-4-phosphate dehydrogenase, gene epd (SEN2913), UniProt B5QXJ7, EC 1.2.1.72
  D-erythrose 4-phosphate + NAD(+) + H2O = 4-phospho-D-erythronate + NADH + 2 H(+) [RHEA:12056]
  Location: Cytoplasm
  Evidence for the pathway: by sequence model
Step 2 of 5: Erythronate-4-phosphate dehydrogenase, gene pdxB (SEN2352), UniProt B5R3Q1, EC 1.1.1.290
  4-phospho-D-erythronate + NAD(+) = (R)-3-hydroxy-2-oxo-4-phosphooxybutanoate + NADH + H(+) [RHEA:18829]
  Location: Cytoplasm
  Evidence for the pathway: by sequence model
Step 3 of 5: Phosphoserine aminotransferase, gene serC (SEN0881), UniProt B5QYQ7, EC 2.6.1.52
  O-phospho-L-serine + 2-oxoglutarate = 3-phosphooxypyruvate + L-glutamate [RHEA:14329]
  4-(phosphooxy)-L-threonine + 2-oxoglutarate = (R)-3-hydroxy-2-oxo-4-phosphooxybutanoate + L-glutamate [RHEA:16573]
  Cofactors: pyridoxal 5'-phosphate
  Location: Cytoplasm
  Evidence for the pathway: by sequence model

Pathway: pyridoxine 5'-phosphate biosynthesis (cofactor biosynthesis) in Salmonella enteritidis PT4 (strain P125109).
